# Terpenoid backbone biosynthesis
Organism: Homo sapiens
Source: KEGG-PC, pathway

Members (10):
1. ACAT1, DHDDS, FDPS, GGPS1, HMGCR, IDI1, MVD, MVK, PDSS1, PMVK